MNXR188964: UDP-N-glycolylmuramoyl-L-alanyl-D-glutamyl-meso-2,6-diaminopimeloyl-D-alanyl-D-alanine synthetase

Reaction: D-alanyl-D-alanine + ATP + UDP-N-glycolylmuramoyl-L-alanyl-D-gamma-glutamyl-meso-2,6-diaminopimelate = ADP + UDP-N-glycolylmuramoyl-L-alanyl-D-glutamyl-meso-2,6-diaminopimeloyl-D-alanyl-D-alanine + phosphate
Not balanced or not checked.

The same reaction in each source database:
- BiGG UGMDDS2: ADP C10H12N5O10P2 + H+ + Phosphate + UDP-N-glycolylmuramoyl-L-alanyl-D-glutamyl-meso-2,6-diaminopimeloyl-D-alanyl-D-alanine = D-Alanyl-D-alanine + ATP C10H12N5O13P3 + UDP-N-glycolylmuramoyl-L-alanyl-D-gamma-glutamyl-meso-2,6-diaminopimelate
- ModelSEED rxn10775 (UDP-N-glycolylmuramoyl-L-alanyl-D-glutamyl-meso-2,6-diaminopimeloyl-D-alanyl-D-alanine synthetase; UGMDDS2): ATP + Ala-Ala + UDP-N-glycolylmuramoyl-L-alanyl-D-gamma-glutamyl-meso-2,6-diaminopimelate = ADP + Phosphate + H+ + UDP-N-glycolylmuramoyl-L-alanyl-D-glutamyl-meso-2,6-diaminopimeloyl-D-alanyl-D-alanine
